Organism: Parastagonospora nodorum SN15
Core enzymes: HR-PKS

Genes, in cluster order
- sthR (SNOG_07860; EAT85326.1): transcription factor SthR
- sthB (SNOG_07861; EAT85327.2): FAD-linked oxidoreductase SthB
- sthC (SNOG_07862; EAT85328.2): short-chain dehydrogenase/reductase SthC
- sthD (SNOG_07863; EAT85329.1): cytochrome P450 monooxygenase SthD
- sthE (SNOG_07864; EAT85330.1): trans-acting enoylreductase SthE
- sthF (SNOG_07865; EAT85331.1): cytochrome P450 monooxygenase SthF
- sthA (SNOG_07866; EAT85332.2): polyketide synthase SthA

References: PMID 31553484, doi:10.1002/chem.201904360

The cluster makes stemphyloxin II (FunBGCs FBGC00259).